Methetoin (USAN/INN)
KEGG drug D04982

Properties
Formula: C12H14N2O2
Exact mass: 218.1055
Mol weight: 218.25

Efficacy
Anticonvulsant

Class
Neuropsychiatric agent
DG03199  Antiepileptic agent
DG02031  Hydantoin antiepileptic

Classification
Drug groups > Neuropsychiatric agent > DG03199  Antiepileptic agent > DG02031  Hydantoin antiepileptic

Comment
Hydantoin derivative

Cross-references
CAS: 5696-06-0
PubChem: 47206712
LigandBox: D04982
J-GLOBAL: J8.050K
